MUC1: A Novel Metabolic Master Regulator
MUC1: A Novel Metabolic Master Regulator. Kamiya Mehla, et al. Biochim Biophys Acta. ;1845(2):126-135. PMC4045475, Figure 3

Signaling downstream of MUC1 regulates the expression levels of ROS-attenuating enzymes (SOD1/2, CAT, and GPx) and increases the flux through the pentose phosphate pathway (PPP) in order to fine tune ROS levels in cancer cells. The PPP pathway produces high levels of NADPH that can neutralize intracellular ROS. MUC1 also enhances expression of PDK1 and LDHA that cause decreased carbon flux to the TCA cycle and hence, decreased ROS production. Enzymes upregulated by MUC1 are indicated by an upward red arrow. All the enzymes are written in blue color. Metabolic pathways upregulated by MUC1 are indicated by an upward purple arrow, whereas a downward purple arrow indicates metabolic pathways downregulated by MUC1. Abbreviations include the following: glucose transporter1 (GLUT1), pentose phosphate pathway (PPP), glutathione reductase (GR), glutathione peroxidase (GPx), catalase (CAT), superoxide dismutase (SOD), acetyl coenzyme A (AcCoA), MCT (Monocarboxylate transporter), TCA cycle (Tricarboxylic Acid cycle), pyruvate dehydrogenase (PDH), pyruvate Dehydrogenase Kinase 1 (PDK1), lactate dehydrogenase A (LDHA), α-Ketoglutarate (α-KG), and solute carrier family 1, member 5 (SLC1A5).

Candidate Homo sapiens genes, from OCR of the figure and alias matching: MUC1, GPX1, G6PD, SOD1, LDHA, GLS2, SLC1A5, CD36, FAT1
